MNXR141430: reaction in the MetaNetX namespace

Reaction: Gly-Ala-Ala (MNXM167840) + H2O (WATER) = glycine (MNXM29) + alanylalanine (MNXM739337)
Mass and charge balanced.
Compounds:
- Gly-Ala-Ala (MNXM167840; sabiorkM:25706), C8H15N3O4, charge 0, SMILES CC(N=C(O)C(C)N=C(O)CN)C(=O)O
- H2O (WATER; mnx:WATER), H2O, charge 0, SMILES [H]O[H]
- glycine (MNXM29; chebi:57305), C2H5NO2, charge 0, SMILES [NH3+]CC(=O)[O-]
- alanylalanine (MNXM739337; chebi:140570), C6H12N2O3, charge 0, SMILES CC(N)C(=O)NC(C)C(=O)O
EC numbers: 3.4.11

The same reaction in each source database:
- SABIO-RK 10605: H2O + Gly-Ala-Ala = Glycine + Ala-Ala
